arhgef7b (ZFIN:ZDB-GENE-041212-49)
Organism: Danio rerio
Type: Gene Ontology causal activity model

Annotated activities:
- arhgef7b acts causally upstream of or within endothelial cell proliferation [mutant phenotype: PMID 22206757]
- arhgef7b acts causally upstream of or within protein localization to adherens junction [mutant phenotype: PMID 20405038]
- arhgef7b acts causally upstream of or within epiboly involved in gastrulation with mouth forming second [mutant phenotype: PMID 20405038]
- arhgef7b acts causally upstream of or within angiogenesis [mutant phenotype: PMID 22206757]
- arhgef7b acts causally upstream of or within blood vessel development [mutant phenotype: PMID 17573532]